phycoerythrin alpha chain
KEGG ortholog K05376
Symbol: cpeA, mpeA

Pathways
- Photosynthesis - antenna proteins (map00196)
- Metabolic pathways (map01100)

Functional classification
- KEGG Orthology (KO) > Brite Hierarchies > Protein families: metabolism > Photosynthesis proteins
- Photosynthesis proteins > Antenna proteins > Phycobilisome - Cyanobacteria, Red alga [OT] > Phycoerythrin (PE)
